Text mining of the figure suggests these Homo sapiens genes: USP8, EPCAM, ADO

Caption: Treatment strategies to reversing immune escape. A) By targeting the production and cargo‐soring of EVs; B) By targeting the immunosuppressive pathway mediated by TEVs; (C)By utilizing anti‐tumor vaccine
Paper: Effect of Extracellular Vesicles Derived From Tumor Cells on Immune Evasion. Xuanfan Liu, et al. Adv Sci (Weinh). 2025 Mar;12(12). PMC11948033, F4
Pathway figure: Treatment strategies to reversing immune escape
